Phosphorylation of Foxo1 at S253 by Akt promotes Foxo1 cytoplasmic retention and ubiquitination, which serves as a central mechanism controlling Foxo1 stability and activity ()
Insulin Signaling, Resistance, and the Metabolic Syndrome: Insights from Mouse Models to Disease Mechanisms. Shaodong Guo. J Endocrinol. ;220(2):T1-T23. PMC4087161, F2

Phosphorylation of Foxo1 at S253 by Akt promotes Foxo1 cytoplasmic retention and ubiquitination, which serves as a central mechanism controlling Foxo1 stability and activity (). However, Foxo1 can also be phosphorylated at different serine or threonine residues by other protein kinases, enhancing transcriptional activity. For example, mammalian sterile 20-like kinase-1 (MST1) promotes Foxo1 phosphorylation at S212, which promotes neuronal cell apoptosis () or anti-oxidative stress responses, extending lifespan in C. elegans (). In addition to the phosphorylation-based pathway, Foxo1 activity can also be regulated by other post-translational modifications, including methylation, glycosylation, and acetylation ().

Text mining of the figure suggests these Homo sapiens genes: PRMT1, DYRK1A, MST1, SIRT2
